MNXR163719: dolabradiene,[reduced NADPH---hemoprotein reductase]:oxygen oxidoreductase (3beta-hydroxy-15,16-epoxydolabrene-forming)

Reaction: [Reduced NADPH---hemoprotein reductase] (MNXM728239) + O2 (MNXM735438) + dolabradiene (MNXM746535) = [Oxidized NADPH---hemoprotein reductase] (MNXM729103) + 15,16-epoxydolabrene (MNXM746534) + H2O (WATER)
Not balanced or not checked.
Compounds:
- [Reduced NADPH---hemoprotein reductase] (MNXM728239; keggC:C03024)
- O2 (MNXM735438; chebi:15379), O2, charge 0, SMILES O=O
- dolabradiene (MNXM746535; chebi:141822), C20H32, charge 0, SMILES C=C[C@@]1(C)CC[C@]2(C)[C@H](CC[C@]3(C)C(=C)CCC[C@@H]23)C1
- [Oxidized NADPH---hemoprotein reductase] (MNXM729103; keggC:C03161)
- 15,16-epoxydolabrene (MNXM746534; chebi:141821), C20H32O, charge 0, SMILES C=C1CCC[C@H]2[C@]3(C)CC[C@](C)(C4CO4)C[C@H]3CC[C@]12C
- H2O (WATER; mnx:WATER), H2O, charge 0, SMILES [H]O[H]
EC numbers: 1.14.14.159 (dolabradiene monooxygenase)

The same reaction in each source database:
- KEGG R12224 (dolabradiene,[reduced NADPH---hemoprotein reductase]:oxygen oxidoreductase (3beta-hydroxy-15,16-epoxydolabrene-forming)): Dolabradiene + Oxygen + [Reduced NADPH---hemoprotein reductase] <=> 15,16-Epoxydolabrene + H2O + [Oxidized NADPH---hemoprotein reductase]
